Reaction: (2Z)-2-hydroxypenta-2,4-dienoate + H(+) + formate = (2Z,4E)-2-hydroxy-6-oxohexa-2,4-dienoate + H2O
Mass and charge balanced.

The same reaction in each source database:
- MetaCyc: (2Z,4E)-2-hydroxy-6-oxohexa-2,4-dienoate + H2O => (2Z)-2-hydroxypenta-2,4-dienoate + formate + H+

Names: 2-hydroxymuconate-6-semialdehyde hydrolase
EC numbers: 3.7.1.9 (2-hydroxymuconate-6-semialdehyde hydrolase)
Source identifiers: MetaCyc 3.7.1.9-RXN
MetaNetX MNXR198120
